polylactide-polyethylene glycol-polylactide
Homo sapiens, Comparative Toxicogenomics Database, MeSH C507889

Interactions in context:
- [Methotrexate co-treated with [Ferrosoferric Oxide binds to polylactide-polyethylene glycol-polylactide]] results in increased expression of CASP3 mRNA (PMID 24935781)
- [Methotrexate co-treated with [Ferrosoferric Oxide binds to polylactide-polyethylene glycol-polylactide]] results in increased expression of CASP3 protein modified form (PMID 24935781)

Effects on cell and tissue processes:
- [Methotrexate co-treated with [Ferrosoferric Oxide binds to polylactide-polyethylene glycol-polylactide]] results in increased negative regulation of mitotic cell cycle, in Bone and Bones, Cell Line, Tumor (PMID 24935781)
- [Methotrexate co-treated with [Ferrosoferric Oxide binds to polylactide-polyethylene glycol-polylactide]] results in increased positive regulation of apoptotic process, in Bone and Bones, Cell Line, Tumor (PMID 24935781)
